Curated chemical-gene interactions, Comparative Toxicogenomics Database
Organism: Canis lupus familiaris

Effects on cell and tissue processes:
- the compound results in increased positive regulation of blood circulation, in Diaphragm (PMID 3182514)
- the compound affects the reaction [Bupivacaine results in decreased regulation of blood pressure], in Cardiovascular System (PMID 9689277)
- the compound results in decreased regulation of blood pressure, in Cardiovascular System (PMID 6331464)
- the compound results in increased regulation of heart rate, in Heart Ventricles (PMID 6196554)
- the compound results in increased regulation of heart rate, in Heart (PMID 6331464)
- the compound results in increased regulation of heart rate, in Cardiovascular System (PMID 9689277)
- the compound results in increased vasodilation, in Cardiovascular System (PMID 2520916)
- the compound results in increased vasodilation, in Lung (PMID 8512111)

Compound: Amrinone (MeSH D000676)
